Data on one enzyme class from the literature (BRENDA)

Warn-Cramer, B.J.; Macrander, L.A.; Abbott, M.T. Markedly different ascorbate dependencies of the sequential alpha-ketoglutarate dioxygenase reactions catalyzed by an essentially homogeneous thymine 7-hydroxylase from Rhodotorula glutinis (1983), J. Biol. Chem., 258, 10551-10557.
Organisms: Rhodotorula glutinis
Specific activity: 0.97 µmol/min/mg
Molecular weight: 64600 Da (gel filtration)

Wondrack, L.M.; Hsu, C.A.; Abbott, M.T. Thymine 7-hydroxylase and pyrimidine desoxyribonucleoside 2'-hydroxylase activities in Rhodotorula glutinis (1978), J. Biol. Chem., 253, 6511-6515.
Organisms: Rhodotorula glutinis
Metals and ions: Fe2+
Activators (+): ascorbate (no enzyme activity detected when omitted from standard incubation mixture); catalase (30% activation at 0.33 mg per ml catalase)

Stubbe, J. Identification of two alpha-ketoglutarate-dependent dioxygenases in extracts of Rhodotorula glutinis catalyzing deoxyuridine hydroxylation (1985), J. Biol. Chem., 260, 9972-9975.
Organisms: Rhodotorula glutinis
Specific activity: 0.35 µmol/min/mg
Purification: partial purification

Holme, E. Purification of thymidine 2'-hydroxylase from Neurospora crassa (1983), Acta Chem. Scand., 37, 743-745.
Organisms: Neurospora crassa, Neurospora crassa STA 4
Subunits: monomer (1 * 46000, SDS-PAGE) [Neurospora crassa]
Molecular weight: 46000 Da (1 * 46000, SDS-PAGE) [Neurospora crassa]; 47000 Da (gel filtration) [Neurospora crassa]

Bankel, L.; Lindstedt, G.; Lindstedt, S. Thymidine 2-hydroxylation in Neurospora crassa (1972), J. Biol. Chem., 247, 6128-6134.
Organisms: Neurospora crassa, Neurospora crassa STA 4
Substrates and products: 2'-deoxyuridine + 2-oxoglutarate + O2 <=> uridine + succinate + CO2 [Neurospora crassa]; 5-bromodeoxyuridine + 2-oxoglutarate + O2 -> 5-bromouridine + succinate + CO2 [Neurospora crassa, Neurospora crassa STA 4]; 5-hydroxymethyldeoxyuridine + 2-oxoglutarate + O2 -> 5-hydroxymethyluridine + succinate + CO2 [Neurospora crassa, Neurospora crassa STA 4]; 6-azathymidine + 2-oxoglutarate + O2 -> 5-mehyluridine + succinate + CO2 [Neurospora crassa, Neurospora crassa STA 4]; only pyrimidine deoxyribonucleosides with oxygen at carbon 2 and 4 are active [Neurospora crassa, Neurospora crassa STA 4]; thymidine + 2-oxoglutarate + O2 -> 5-methyluridine + succinate + CO2 [Neurospora crassa]; thymidylate + 2-oxoglutarate + O2 -> 5-methyluridine 5'-phosphate + succinate + CO2 [Neurospora crassa, Neurospora crassa STA 4]
Metals and ions: Fe2+ [Neurospora crassa]
Activators (+): ascorbate (3fold activation at 5 mM) [Neurospora crassa]; catalase (1.5fold activation at 2 mg per ml) [Neurospora crassa]
Inhibitors (-): 1,10-phenanthroline (at 0.02 mM complete inhibition) [Neurospora crassa]; 2-ketoadipate (38% inhibition at 2.5 mM) [Neurospora crassa]; 2-ketopimelate (26% inhibition at 2.5 mM) [Neurospora crassa]; 3-ketoadipate (50% inhibition at 2.5 mM) [Neurospora crassa]; 3-oxoglutarate (27% inhibition at 2.5 mM) [Neurospora crassa]; Co2+ (95% inhibition at 0.25 mM) [Neurospora crassa]; Cu2+ (95% inhibition at 0.25 mM) [Neurospora crassa]; Diglycolate (18% inhibition at 2.5 mM) [Neurospora crassa]; glutamate (20% inhibition at 2.5 mM) [Neurospora crassa]; iminodiacetate (28% inhibition at 2.5 mM) [Neurospora crassa]; Mn2+ (60% inhibition at 0.25 mM) [Neurospora crassa]; Ni2+ (95% inhibition at 0.25 mM) [Neurospora crassa]; Thiodiglycolate (24% inhibition at 2.5 mM) [Neurospora crassa]; Zn2+ (95% inhibition at 0.25 mM) [Neurospora crassa]
KM: 0.07 mM for thymidylate [Neurospora crassa]; 0.09 mM for thymidine [Neurospora crassa]; 0.15 mM for 5-bromodeoxyuridine [Neurospora crassa]; 0.19 mM for 2'-deoxyuridine [Neurospora crassa]; 0.29 mM for 6-Azathymidine [Neurospora crassa]; 0.29 mM for 5-Hydroxymethyldeoxyuridine [Neurospora crassa]; 0.3 mM for 2-oxoglutarate [Neurospora crassa]; 0.45 mM for Fe2+ (at pH 7.2 in 50 mM phosphate buffer) [Neurospora crassa]
Molecular weight: 47000 Da (gel filtration) [Neurospora crassa]
pH optimum: 6.5 [Neurospora crassa]

Liu, C.K.; Shaffer, P.M.; Slaughter, R.S.; McCroskey, R.P.; Abbott, M.T. Stoichiometry of the pyrimidine deoxyribonucleoside 2-hydroxylase reaction and of the conversions of 5-hydroxymethyluracil to 5-formyluracil and of the latter to uracil-5-carboxylic acid (1972), Biochemistry, 11, 2172-2176.
Organisms: Neurospora crassa, Neurospora crassa 1A
Metals and ions: Fe2+ [Neurospora crassa]
Activators (+): ascorbate [Neurospora crassa]; catalase [Neurospora crassa]
Specific activity: 0.053 µmol/min/mg (with thymidine as substrate) [Neurospora crassa]

Shaffer, P.M.; McCroskey, R.P.; Abbott, M.T. Substrate specificity of the hydroxylase reaction in which thymidine is converted to thymine ribonucleoside (1972), Biochim. Biophys. Acta, 258, 387-394.
Organisms: Neurospora crassa, Neurospora crassa 1A
Natural substrates and products: thymidine + 2-oxoglutarate + O2 -> 5-methyluridine + succinate + CO2 (conversion to the ribonucleotide prior to its utilization for DNA synthesis) [Neurospora crassa, Neurospora crassa 1A]
Metals and ions: Fe2+ [Neurospora crassa]
Activators (+): ascorbate [Neurospora crassa]
Inhibitors (-): N2 (complete inhibition by exclusion of oxygen) [Neurospora crassa]

Shaffer, P.M.; McCroskey, R.P.; Palmatier, R.D.; Midgett, R.J.; Abbott, M.T. The cell-free conversion of a deoxyribonucleoside to a ribonucleoside without detachment of the deoxyribose (1968), Biochem. Biophys. Res. Commun., 33, 806-811.
Organisms: Neurospora crassa, Neurospora crassa 1A
Metals and ions: Fe2+ [Neurospora crassa]
Activators (+): ascorbate [Neurospora crassa]

Cliffe, L.J.; Hirsch, G.; Wang, J.; Ekanayake, D.; Bullard, W.; Hu, M.; Wang, Y.; Sabatini, R. JBP1 and JBP2 proteins are Fe2+/2-oxoglutarate-dependent dioxygenases regulating hydroxylation of thymidine residues in trypanosome DNA (2012), J. Biol. Chem., 287, 19886-19895.
Organisms: Leishmania major, Leishmania tarentolae, Trypanosoma cruzi, Trypanosoma brucei, Trypanosoma brucei 427
Natural substrates and products: thymidine + 2-oxoglutarate + O2 -> 5-hydroxymethyluridine + succinate + CO2 (JBP1 hydroxylates thymine specifically in the context of dsDNA in a Fe2+-, 2-oxoglutarate-, and O2-dependent manner) [Trypanosoma brucei, Trypanosoma cruzi, Leishmania tarentolae, Leishmania major, Trypanosoma brucei 427]
Substrates and products: thymine in the context of single stranded DNA substrate, rather than duplex DNA, is not hydroxylated [Trypanosoma brucei, Trypanosoma cruzi, Leishmania tarentolae, Leishmania major, Trypanosoma brucei 427]; thymidine + 2-oxoglutarate + O2 -> 5-hydroxymethyluridine + succinate + CO2 (telomeric duplex DNA substrate, JBP1 hydroxylates thymine specifically in the context of dsDNA in a Fe2+-, 2-oxoglutarate-, and O2-dependent manner; product: mass spectrometric product determination) [Trypanosoma brucei, Trypanosoma cruzi, Leishmania tarentolae, Leishmania major, Trypanosoma brucei 427]
Metals and ions: Fe2+ (dependent on) [Trypanosoma brucei, Trypanosoma cruzi, Leishmania tarentolae, Leishmania major]
Activators (+): ascorbate [Trypanosoma brucei, Trypanosoma cruzi, Leishmania tarentolae, Leishmania major]
Inhibitors (-): 2,4-pyridinedicarboxylic acid (competitive inhibition) [Leishmania major, Leishmania tarentolae, Trypanosoma brucei, Trypanosoma cruzi]; dimethyloxoglycine (competitive inhibition) [Leishmania major, Leishmania tarentolae, Trypanosoma brucei, Trypanosoma cruzi]
Function: evolution (JBP1 and JBP2 are members of the Fe2+/2-OG dioxygenase family) [Trypanosoma brucei, Trypanosoma cruzi, Leishmania tarentolae, Leishmania major]; malfunction (mutation of residues involved in coordinating Fe2+ inhibit iron binding and thymidine hydroxylation) [Trypanosoma brucei, Trypanosoma cruzi, Leishmania tarentolae, Leishmania major]; metabolism (JBP1 and JBP2 utilize 2-oxoglutarate and O2 as co-substrate to hydroxylate T-residues in dsDNA, releasing succinate and CO2 as byproducts. The intermediate hmU is then glycosylated by an unknown glucosyltransferase forming base J, two-step base J-biosynthesis pathway of modifying T-residues in kinetoplastid DNA) [Trypanosoma brucei, Trypanosoma cruzi, Leishmania tarentolae, Leishmania major]; the N-terminal thymidine hydroxylase domain of JBP1 is sufficient for full activity [Trypanosoma brucei, Trypanosoma cruzi, Leishmania tarentolae, Leishmania major]; physiological function (the enzyme regulating the hydroxylation of specific T-residues along the chromosome is critical for the control of trypanosome gene expression. JBP activity is regulated by oxygen levels in vivo) [Trypanosoma brucei, Trypanosoma cruzi, Leishmania tarentolae, Leishmania major]
Source tissue: bloodstream form [Trypanosoma brucei]; metacyclic form (infective) [Leishmania tarentolae]; promastigote [Leishmania major]
Variants: mutation of the two conserved metal binding ligands of dioxygenases JBP1 and JBP2 results in the loss of Fe2+ binding and inability to hydroxylate thymidine [Trypanosoma brucei, Trypanosoma cruzi, Leishmania tarentolae, Leishmania major]
pH optimum: 8 (assay at) [Trypanosoma brucei, Trypanosoma cruzi, Leishmania tarentolae, Leishmania major]
Temperature optimum: 37 °C (assay at) [Trypanosoma brucei, Trypanosoma cruzi, Leishmania tarentolae, Leishmania major]
Cloning: recombinant expression of His-tagged JBP1 in Escherichia coli strain BL21-DE3 T1R [Trypanosoma cruzi]
Purification: recombinant His-tagged JBP1 from Escherichia coli strain BL21-DE3 T1R by metal affinty chromatography [Trypanosoma cruzi]

Enzyme: EC 1.14.11.3: pyrimidine-deoxynucleoside 2'-dioxygenase.
Synonyms: deoxyuridine 2'-dioxygenase, deoxyuridine 2'-hydroxylase, JBP1, JBP2, pyrimidine deoxyribonucleoside 2'-hydroxylase, thymidine 2'-dioxygenase, thymidine 2'-hydroxylase, thymidine 2-oxoglutarate dioxygenase, thymidine dioxygenase
Stubbe 1985, Protein: strain ATCC 2527
Shaffer 1968, Protein: cell-free preparation [Neurospora crassa]
Cliffe 2012, Protein: line 221a [Trypanosoma brucei, Trypanosoma brucei 427]
Cliffe 2012, Names used: JBP1 [Trypanosoma brucei, Trypanosoma cruzi, Leishmania tarentolae, Leishmania major]; JBP2 [Trypanosoma brucei, Trypanosoma cruzi, Leishmania tarentolae, Leishmania major]